Proposed reaction network for the synthesis of amino acid precursors via the dynamic kinetic resolution of racemic aminonitriles
Chiral Sugars Drive Enantioenrichment in Prebiotic Amino Acid Synthesis. Alexander J. Wagner, et al. ACS Cent Sci. 2017 Apr 26;3(4):322-328. PMC5408343, F2

Proposed reaction network for the synthesis of amino acid precursors via the dynamic kinetic resolution of racemic aminonitriles. The network is shown for reaction of a generic aminonitrile AM-I mediated by d-lyxose. Shaded area highlights the enantioselective pathway forming a reservoir of the major cyclic intermediate CYCmaj that effectively channels both enantiomers of the aminonitrile toward the aminoamide l-AM-II, the natural enantiomer of its corresponding amino acid.
